MCF2 (Homo sapiens): relations recorded in NCI Pathway Interaction Database
Pathway Commons derived these pairs by rule from the database's reactions. Any PMIDs belong to those reactions, and may not test the pair.

MCF2 changes the state of CDC42 [PMID 1429634, 1439791, 1956381, 7479768, 7721814, 7753201 and 121 more]; RAC1 [PMID 7479768, 7721814, 7753201, 7980444, 8276860, 8297393 and 163 more].